# non-specific serine/threonine protein kinase
KEGG ortholog K08282
EC: 2.7.11.1

Functional classification:
  KEGG Orthology (KO) > Not Included in Pathway or Brite > Unclassified: metabolism > Enzymes with EC numbers
  Enzymes > 2. Transferases > 2.7  Transferring phosphorus-containing groups > 2.7.11  Protein-serine/threonine kinases > 2.7.11.1  non-specific serine/threonine protein kinase

Genes in model organisms:
  Saccharomyces cerevisiae (budding yeast): MRK1
  Arabidopsis thaliana (thale cress): AT1G25320, AT1G67510, AT2G01210
  Oryza sativa japonica (Japanese rice): 4323994, 4350326, 4351846
